# UDP-2-acetamido-2,6-dideoxy-beta-L-arabino-hexos-4-ulose <=> UDP-2-acetamido-2,6-dideoxy-beta-L-lyxo-4-hexulose
KEGG reaction R12553

[Equation]
UDP-2-acetamido-2,6-dideoxy-beta-L-arabino-hexos-4-ulose <=> UDP-2-acetamido-2,6-dideoxy-beta-L-lyxo-4-hexulose

[Compounds]
- UDP-2-acetamido-2,6-dideoxy-beta-L-arabino-hexos-4-ulose (C19823, C17H25N3O16P2)
- UDP-2-acetamido-2,6-dideoxy-beta-L-lyxo-4-hexulose (C20769, C17H25N3O16P2)

[Substrate-product pairs]
- UDP-2-acetamido-2,6-dideoxy-beta-L-arabino-hexos-4-ulose / UDP-2-acetamido-2,6-dideoxy-beta-L-lyxo-4-hexulose (RC01519)

[Pathways]
- Biosynthesis of various nucleotide sugars (map00541)
- Metabolic pathways (map01100)
- Biosynthesis of nucleotide sugars (map01250)

[Modules]
- UDP-L-FucNAc biosynthesis, UDP-GlcNAc => UDP-L-FucNAc (M00923)

[Enzymes]
- UDP-2-acetamido-2,6-beta-L-arabino-hexul-4-ose reductase (EC 1.1.1.367)
- (EC 1.1.1.-)

[Orthologs]
- UDP-2-acetamido-2,6-beta-L-arabino-hexul-4-ose reductase (wbjC, K19068)

[Comment]
- the first step of two-step reaction (see R10665, R12553+R12552)
